One subsystem of iIT341, a genome-scale metabolic model of Helicobacter pylori 26695: 2 reactions and 3 genes.

reaction | equation | compartment | EC | gene rule | PMID
Ribonucleoside-diphosphate reductase (CDP) | CDP + Reduced thioredoxin → DCDP + H2O + Oxidized thioredoxin | cytosol | 1.17.4.1 | HP0680 and nrdF | -
Nucleoside-diphosphate kinase (ATP:dCDP) | ATP + DCDP ⇌ ADP + DCTP | cytosol | 2.7.4.6 | ndk | -

Genes: ndk, HP0680, nrdF

Subsystem: dCTP Biosynthesis